Text mining of the figure suggests these Homo sapiens genes: C5, C6, C7, C2, C3

Caption: Proposed degradation pathway of CIP under combined HC/UV/H2O2 treatment
Paper: Hybrid advanced oxidation process for rapid ciprofloxacin removal: coupling hydrodynamic cavitation with UV/H2O2☆. Zhenxing Wang, et al. Ultrason Sonochem. 2025 Sep;120(NA). PMC12345333, F10
Pathway figure: Hybrid advanced oxidation process for rapid ciprofloxacin removal: coupling hydrodynamic cavitation with UV/H2O2☆
